# Mannose-1-phosphate guanyltransferase (MPG1, YDL055C, UniProt P41940); also called ATP-mannose-1-phosphate guanylyltransferase, GDP-mannose pyrophosphorylase, NDP-hexose pyrophosphorylase

Organism: Saccharomyces cerevisiae S288C
EC: 2.7.7.13
Location: Cytoplasm
General function: Involved in transferase activity
Specific function: Involved in cell wall synthesis where it is required for glycosylation. Involved in cell cycle progression through cell- size checkpoint

## Reactions
D-Mannose 1-phosphate + GTP + hydron => Pyrophosphate + Guanosine diphosphate mannose
GTP + hydron + D-Mannose 1-phosphate => Pyrophosphate + Guanosine diphosphate mannose

## Pathways
Amino sugar and nucleotide sugar metabolism (PW002413); Amino sugar and nucleotide sugar metabolism (ec00520); Fructose and mannose metabolism (ec00051)

## Metabolites
Guanosine diphosphate mannose; Pyrophosphate; D-Mannose 1-phosphate; GTP; alpha-D-mannose 1-phosphate; hydron

## Gene Ontology
Function: transferase activity, transferring phosphorus-containing groups; nucleotidyltransferase activity; catalytic activity; transferase activity
Process: metabolic process; biosynthetic process

## References
PMID 8821656, PMID 9195935, PMID 9169867, PMID 11055399, PMID 14562106, PMID 18407956